Organism: Homo sapiens
Category: Metabolite Pathway / Drug Action

Compounds and other labels in the diagram:
Carbetocin

Pathway: Carbetocin Drug Metabolism Action Pathway (SMP0143689, PW145357)